# Ppp1r12a (protein phosphatase 1, regulatory subunit 12A)

Organism: Rattus norvegicus
Source: PhosphoSitePlus regulatory sites

Modified sites with a known effect (4):
- S473 phosphorylation: GVIRSASsPRLSSSL | function: molecular association, regulation | protein binding: PLK1 (induced) | PMID 18477460
- T697 phosphorylation: ARQSRRStQGVTLTD | function: enzymatic activity, inhibited; activity, inhibited; phosphorylation | note: inhibits MLCP activity | PMID 12359219; 19095646; 33972751
- S854 phosphorylation: RPREKRRsTGVSFWT | function: intracellular localization | PMID 10579722
- T855 phosphorylation: PREKRRStGVSFWTQ | function: intracellular localization; activity, inhibited | PMID 19095646

Protein type: Motility/polarity/chemotaxis; PHOSPHATASE; Protein phosphatase, regulatory subunit
UniProt: Q10728
